Analysis of enriched of tryptophan metabolism pathway that B. bassiana JEF-410 were infected red mite were infected at early stage
Pathogenesis and defense mechanism while Beauveria bassiana JEF-410 infects poultry red mite, Dermanyssus gallinae. So Eun Park, et al. PLoS One. 2023;18(2):e0280410. PMC9937463, F7

(A) Summarized acetyl-CoA synthesis pathway and secondary metabolite synthesis pathway of BNA2 dioxygenase, BNA4 kynurenine 3-monooxygenase, BNA7 arylformamidase, PEP5 tethering complex subunit, KGD2 alpha-ketoglutarate dehydrogenase, LPB3 acetyl-CoA C-acetyltransferase; PK, polyketide. (B) Histone acetylation is responsible for synthesis of acetyl-CoA and amplification of DNA expression level. (C) The Hog1 pathway for overcoming oxidative stress in mitochondria starts from acetyl-CoA; MAPK mitogen-activated protein kinase; Hog1 branched MAPK signal transduction system.

Text mining of the figure suggests these Homo sapiens genes: LAP3, DLST, PLPPR3, BRCA2, FANCD2, PSEN1, WDTC1, MAPK1, MAPK3, MAPK11, MAPK12, MAPK13, MAPK14, MAPK8, MAPK9, MAPK10, H1-0, H1-1, H1-2, H1-3, H1-4, H1-5, H1-6, H1-7, H1-8, H1-10, H2AB1, H2AJ, H2AZ2, H2AX, MACROH2A1, MACROH2A2, H2AZ1, H2AC1, H2AC6, H2AC7, H2AC12, H2AC14, H2AC21, H2AC20, H2AC25, H2BC1, H2BC3, H2BC5, H2BC9, H2BC11, H2BC12, H2BC13, H2BC14, H2BC15, H2BC17, H2BC18, H2BC19P, H2BC20P, H2BC21, H2BC26, H2BC12L, H2BW2, H2BW1, H3-4, H3-5, H4C7, RUNX2
